A compound

Properties
* Formula: C12H14N2O2
* Exact mass: 218.1055
* Mol weight: 218.25

Classification
* Prodrugs [br08324.html]

This compound is Primidone.
KEGG compound C07371
Also called: 5-Phenyl-5-ethyl-Hexahydropyrimidine-4,6-dione

Comment
* Same as: D00474

Cross-references
* CAS: 125-33-7
* PubChem: 9575
* ChEBI: 8412
* J-GLOBAL: J3.260C
